Automatic matches of the figure's words to Homo sapiens gene names (unchecked): NTF3, NGF, NTF4, NGFR, MAPK8, MAPK9, MAPK10, NTRK1, NFKB1, NTRK2, GDNF, RAPGEF5, NTRK3, KRAS, HRAS, NRAS, MAPK1, MAPK3, MAPK11, MAPK12, MAPK13, MAPK14, PIK3CA, PIK3CB, PIK3CD, PIK3CG, PIK3R3, PIK3R4, PIK3R5, PIK3R6, PIK3R1, PIK3R2, HSPG2, PLCE1, PLCZ1, PLCB1, PLCB2, PLCB3, PLCB4, PLCD1, PLCD3, PLCD4, PLCG1, PLCG2, AKT1, AKT2, AKT3

Caption: NGF/TrkA signaling pathway in PDAC. NGF acts on TrkA receptor and p75NTR receptors with subsequent activation of different signaling pathways. Abbreviations: TrkA, tropomyosin receptor kinase A; TrkB, tropomyosin receptor kinase B; TrkC, tropomyosin receptor kinase C; neurotrophin-3 (NT-3); neurotrophin-4/5 (NT-4/5); GDNF, glial-derived neurotrophic factor; NGF, nerve growth factor; MAPK, mitogen-activated protein kinase; PI3K, phosphatidylinositol-3-kinase; PLCγ, phospholipase Cγ; JNK, c-Jun N-terminal kinase; NF-κB, nuclear factor-κB; BDNF, brain-derived neurotrophic factor. Created in BioRender. Garajova, I. (2024). https://BioRender.com/s57o562 (accessed on 11 December 2024)
Paper: Targeting Perineural Invasion in Pancreatic Cancer. Ingrid Garajová, et al. Cancers (Basel). 2024 Dec;16(24). PMC11674953, F3
Pathway figure: NGF/TrkA signaling pathway in PDAC
